MNXR169322: bursehernin 5'-monooxygenase

Reaction: reduced [NADPH--hemoprotein reductase] + (-)-bursehernin + O2 = oxidized [NADPH--hemoprotein reductase] + (-)-5'-demethylyatein + H2O
Not balanced or not checked.
Compounds:
- reduced [NADPH--hemoprotein reductase] (MNXM1090405; rheaG:11964)
- (-)-bursehernin (MNXM148982; chebi:90893), C21H22O6, charge 0, SMILES COC1=CC=C(C[C@H]2C(=O)OC[C@@H]2CC2=CC=C3OCOC3=C2)C=C1OC
- O2 (MNXM735438; chebi:15379), O2, charge 0, SMILES O=O
- oxidized [NADPH--hemoprotein reductase] (MNXM1090406; rheaG:11965)
- (-)-5'-demethylyatein (MNXM162440; chebi:90894), C21H22O7, charge 0, SMILES COC1=CC(C[C@H]2C(=O)OC[C@@H]2CC2=CC=C3OCOC3=C2)=CC(O)=C1OC
- H2O (WATER; mnx:WATER), H2O, charge 0, SMILES [H]O[H]
EC numbers: 1.14.14.131 (bursehernin 5'-monooxygenase)

The same reaction in each source database:
- Rhea 49028: (-)-bursehernin + reduced [NADPH--hemoprotein reductase] + O2 = (-)-5'-demethylyatein + oxidized [NADPH--hemoprotein reductase] + H2O + H(+)
